Ortholog: 2-oxoglutarate-dependent dioxygenase
KEGG ortholog K29295
Symbol: AOP2
EC: 1.14.11.-

Reactions catalysed:
- Glucoraphanin <=> Gluconapin (R13776)
- Glucoiberin <=> Sinigrin (R13774)

Pathways:
- Glucosinolate biosynthesis (map00966)
- Biosynthesis of secondary metabolites (map01110)

Genes in model organisms:
- Arabidopsis thaliana (thale cress): AOP3

References:
- Kliebenstein DJ et al. Gene duplication in the diversification of secondary metabolism: tandem  2-oxoglutarate-dependent dioxygenases control glucosinolate biosynthesis in  Arabidopsis. Plant Cell 13:681-93 (2001) doi:10.1105/tpc.13.3.681
